Regulon: SCO4158 regulon
Species: Streptomyces avermitilis MA-4680
Database: RegPrecise 3
Biological process: Nucleoside utilization
Regulator family: LacI
Regulator locus tag: SAV_4043
Regulog: SCO4158 - Streptomycetaceae
Regulator type: Transcription factor
Regulation mode: repressor
Size: 5 genes in 3 operons
Method: comparative genomics reconstruction; positions are relative to the first gene's start codon

Regulated operons:
Operon pnp
  Site: CATCTACGCGCGTAGGCC at -40 (score 6.4)
  pnp (SAV_3342): Purine nucleoside phosphorylase (EC 2.4.2.1)
Operon deoC-aldH1-aldH2
  Site: CTGCTACGCGCGTAGATA at -34 (score 6.5)
  deoC (SAV_3346): Deoxyribose-phosphate aldolase (EC 4.1.2.4)
  aldH1 (SAV_3347): Aldehyde dehydrogenase (EC 1.2.1.3)
  aldH2 (SAV_3348): Aldehyde dehydrogenase (EC 1.2.1.3)
Operon guaT
  Site: GGTCTACGCGCGGAGATG at -195 (score 4.8)
  guaT (SAV_3897): Guanine-hypoxanthine permease
